Regulon: L19_leader regulon
Species: Lactobacillus sakei subsp. sakei 23K
Database: RegPrecise 3
Biological process: Ribosome biogenesis
Regulator family: RF00556
Regulog: L19_leader - Lactobacillaceae
Regulator type: RNA regulatory element
Size: 1 genes in 1 operons
Method: comparative genomics reconstruction; positions are relative to the first gene's start codon

Regulated operons:
- rplS. Element: CGATATTCCGCTGGC... at -56 (score 32.3). Genes: rplS (LSA0719): LSU ribosomal protein L19p.
